MNXR201552: reaction in the MetaNetX namespace

Reaction: thiocyanate [side 1] + 2 Na(+) [side 1] = thiocyanate [side 2] + 2 Na(+) [side 2]
Mass and charge balanced. Transport between compartments.
Compounds:
- thiocyanate (MNXM1363636; chebi:18022), CNS, charge -1, SMILES N#C[S-]
- Na(+) (MNXM27; chebi:29101), Na, charge 1, SMILES [Na+]

The same reaction in each source database:
- Rhea 71215: thiocyanate(out) + 2 Na(+)(out) = thiocyanate(in) + 2 Na(+)(in)
